MNXR206979: reaction in the MetaNetX namespace

Reaction: L-threonine + L-arginine + L-phenylalanine = Threonyl-Phenylalanyl-Arginine + 2 H2O
Mass and charge balanced.
Compounds:
- L-threonine (MNXM142; chebi:57926), C4H9NO3, charge 0, SMILES C[C@@H](O)[C@H]([NH3+])C(=O)[O-]
- L-arginine (MNXM739527; chebi:32682), C6H15N4O2, charge 1, SMILES NC(=[NH2+])NCCC[C@H]([NH3+])C(=O)[O-]
- L-phenylalanine (MNXM741664; chebi:58095), C9H11NO2, charge 0, SMILES [NH3+][C@@H](CC1=CC=CC=C1)C(=O)[O-]
- Threonyl-Phenylalanyl-Arginine (MNXM1560773; vmhM:thrphearg), C19H31N6O5, charge 1, SMILES [H]/N=C(\N)NCCCC(N=C(O)C(CC1=CC=CC=C1)N=C(O)C([NH3+])C(C)O)C(=O)O
- H2O (WATER; mnx:WATER), H2O, charge 0, SMILES [H]O[H]

The same reaction in each source database:
- VMH THRPHEARGr: 2 Water + Threonyl-Phenylalanyl-Arginine => L-threonine + L-arginine + L-phenylalanine
